Reaction catalysed:
- Specificity similar to pepsin A, prefers bulky hydrophobic side-chains on either side of the scissible bond

Swiss-Prot proteins (1 in 1 organisms):
- Sulfolobus acidocaldarius (strain ATCC 33909 / DSM 639 / JCM 8929 / NBRC 15157 / NCIMB 11770): thpS (P17118)

This is EC 3.4.23.42, thermopsin.
Class: Hydrolases (EC 3.-.-.-) > Acting on peptide bonds (peptidases) (EC 3.4.-.-) > Aspartic endopeptidases (EC 3.4.23.-)
Comments:
- Isolated from cells and culture medium of the thermophilic archae Sulfolobus acidocaldarius, optimum digestion at pH 2 and 90 degrees Celsius, inhibited by pepstatin.
- Another thermostable bacterial endopeptidase has been isolated from Bacillus sp., but this is not inhibited by pepstatin.
- Belongs to peptidase family A5.
- Formerly EC 3.4.99.43.
